Reaction: a maltooligosyl-trehalose = a maltodextrin
Not balanced or not checked.
Compounds:
- a maltooligosyl-trehalose (MNXM727353; metacycM:MALTOOLIGOSYLTREHALOSE), C18H31O16*, charge 0, SMILES [*]O[C@H]1[C@H](O)[C@@H](O)[C@@H](O[C@H]2[C@H](O)[C@@H](O)[C@@H](O[C@H]3O[C@H](CO)[C@@H](O)[C@H](O)[C@H]3O)O[C@@H]2CO)O[C@@H]1CO
- a maltodextrin (MNXM727738; metacycM:Maltodextrins), C18H31O16*, charge 0, SMILES [*]O[C@H]1[C@H](O)[C@@H](O)[C@@H](O[C@H]2[C@H](O)[C@@H](O)[C@@H](O[C@H]3[C@H](O)[C@@H](O)C(O)O[C@@H]3CO)O[C@@H]2CO)O[C@@H]1CO

The same reaction in each source database:
- MetaCyc: a maltodextrin => a maltooligosyl-trehalose
- ModelSEED: Maltodextrins = MALTOOLIGOSYLTREHALOSE

Names: (1->4)-alpha-D-glucan 1-alpha-D-glucosylmutase; 5.4.99.15-RXN.c; malto-oligosyltrehalose synthase; maltodextrin alpha-D-glucosyltransferase
EC numbers: 5.4.99.15 ((1->4)-alpha-D-glucan 1-alpha-D-glucosylmutase)
Source identifiers: MetaCyc 5.4.99.15-RXN, ModelSEED rxn18987
MetaNetX MNXR115629
